MNXR204353: reaction in the MetaNetX namespace

Reaction: (2E)-hexadecenoyl-CoA + (S)-carnitine = CoA + (2E)-hexadecenoylcarnitine
Mass and charge balanced.
Compounds:
- (2E)-hexadecenoyl-CoA (MNXM1104633; chebi:61526), C37H60N7O17P3S, charge -4, SMILES CCCCCCCCCCCCC/C=C/C(=O)SCCNC(=O)CCNC(=O)[C@H](O)C(C)(C)COP(=O)([O-])OP(=O)([O-])OC[C@H]1O[C@@H](N2C=NC3=C2N=CN=C3N)[C@H](O)[C@@H]1OP(=O)([O-])[O-]
- (S)-carnitine (MNXM1105736; chebi:11060), C7H15NO3, charge 0, SMILES C[N+](C)(C)C[C@@H](O)CC(=O)[O-]
- CoA (MNXM727276; chebi:57287), C21H32N7O16P3S, charge -4, SMILES CC(C)(COP(=O)([O-])OP(=O)([O-])OC[C@H]1O[C@@H](N2C=NC3=C2N=CN=C3N)[C@H](O)[C@@H]1OP(=O)([O-])[O-])[C@@H](O)C(=O)NCCC(=O)NCCS
- (2E)-hexadecenoylcarnitine (MNXM9167; chebi:86031), C23H43NO4, charge 0, SMILES CCCCCCCCCCCCC/C=C/C(=O)OC(CC(=O)[O-])C[N+](C)(C)C

The same reaction in each source database:
- VMH C161CPT12: L-Carnitine + trans-Hexadec-2-enoyl-CoA => Coenzyme A + trans-Hexadec-2-enoyl carnitine
- VMH C161CPT22: Coenzyme A + trans-Hexadec-2-enoyl carnitine => L-Carnitine + trans-Hexadec-2-enoyl-CoA
